Regulon: MleR regulon
Organism: Oenococcus oeni PSU-1
Source: RegPrecise 3
Regulator type: Transcription factor
Regulation mode: activator
Size: 3 genes in 2 operons
Method: comparative genomics reconstruction; positions are relative to the first gene's start codon
Biological process: Malate utilization
Effector: L-malate
Regulator family: LysR
Regulator locus tag: OEOE_1565
Regulog: MleR - Lactobacillaceae

Regulated operons:
- mleR. Site: GATAAAATTATCTTATA at -16 (score 5.1). Genes: mleR (OEOE_1565): Malate utilization transcrtional regulator MleR, LysR family.
- mleS-mleP. Site: TATAAGATAATTTTATC at -83 (score 5.1). Genes: mleS (OEOE_1564): Malolactic enzyme; mleP (OEOE_1563): L-malate permease.
